EC 2.4.2.12: nicotinamide phosphoribosyltransferase (BRENDA) (part 2 of 6)
Reaction: nicotinamide D-ribonucleotide + diphosphate = nicotinamide + 5-phospho-alpha-D-ribose 1-diphosphate
Inhibitors (-) in Homo sapiens: 1-[4-(morpholin-4-ylsulfonyl)phenyl]-3-(pyridin-3-ylmethyl)thiourea [Xu 2015]; 1-[4-(piperazin-1-ylsulfonyl)phenyl]-3-(pyridin-3-ylmethyl)thiourea [Xu 2015]; 1-[4-(piperidin-1-ylcarbonyl)phenyl]-3-(pyridin-3-ylmethyl)thiourea [Xu 2015]; 1-[4-(piperidin-1-yloxy)phenyl]-3-(pyridin-3-ylmethyl)guanidine [Xu 2015]; 1-[4-(piperidin-1-yloxy)phenyl]-3-(pyridin-3-ylmethyl)urea [Xu 2015]; 1-[4-(piperidin-1-ylsulfonyl)phenyl]-3-(pyridin-3-ylmethyl)guanidine [Xu 2015]; 1-[4-(piperidin-1-ylsulfonyl)phenyl]-3-(pyridin-3-ylmethyl)urea [Xu 2015]; 1-[4-(piperidin-1-ylsulfonyl)phenyl]-3-(pyridin-4-ylmethyl)thiourea [Xu 2015]; 1-[4-[(4-methylpiperazin-1-yl)sulfonyl]phenyl]-3-(pyridin-3-ylmethyl)thiourea [Xu 2015]; 4-chloro-N-[(5-[[(6-fluoro-4H-1,3-benzodioxin-8-yl)methyl]sulfamoyl]thiophen-2-yl)methyl]benzamide [Xu 2015]; ethyl [(E)-[4-(piperidine-1-sulfonyl)anilino][[(pyridin-3-yl)methyl]amino]methylidene]carbamate [Xu 2015]; N-(4-[4-[(1H-benzimidazol-2-yl)methyl]piperazine-1-sulfonyl]phenyl)-N'-[(pyridin-3-yl)methyl]thiourea [Xu 2015]; N-(4-[4-[(2,6-difluorophenyl)methyl]piperazine-1-sulfonyl]phenyl)-N'-[(pyridin-3-yl)methyl]thiourea [Xu 2015]; N-(4-[4-[(2-chlorophenyl)methyl]piperazine-1-sulfonyl]phenyl)-N'-[(pyridin-3-yl)methyl]thiourea [Xu 2015]; N-(4-[4-[(2-fluorophenyl)methyl]piperazine-1-sulfonyl]phenyl)-N'-[(pyridin-3-yl)methyl]thiourea [Xu 2015]; N-(4-[4-[(2-methylphenyl)methyl]piperazine-1-sulfonyl]phenyl)-N'-[(pyridin-3-yl)methyl]thiourea [Xu 2015]; N-(4-[4-[(3-chlorophenyl)methyl]piperazine-1-sulfonyl]phenyl)-N'-[(pyridin-3-yl)methyl]thiourea [Xu 2015]; N-(4-[4-[(3-fluorophenyl)methyl]piperazine-1-sulfonyl]phenyl)-N'-[(pyridin-3-yl)methyl]thiourea [Xu 2015]; N-(4-[4-[(3-methylphenyl)methyl]piperazine-1-sulfonyl]phenyl)-N'-[(pyridin-3-yl)methyl]thiourea [Xu 2015]; N-(4-[4-[(4-aminophenyl)methyl]piperazine-1-sulfonyl]phenyl)-N'-[(pyridin-3-yl)methyl]thiourea [Xu 2015]; N-(4-[4-[(4-bromophenyl)methyl]piperazine-1-sulfonyl]phenyl)-N'-[(pyridin-3-yl)methyl]thiourea [Xu 2015]; N-(4-[4-[(4-butylphenyl)methyl]piperazine-1-sulfonyl]phenyl)-N'-[(pyridin-3-yl)methyl]thiourea [Xu 2015]; N-(4-[4-[(4-chlorophenyl)methyl]piperazine-1-sulfonyl]phenyl)-N'-[(pyridin-3-yl)methyl]thiourea [Xu 2015]; N-(4-[4-[(4-fluorophenyl)methyl]piperazine-1-sulfonyl]phenyl)-N'-[(pyridin-3-yl)methyl]thiourea [Xu 2015]; N-(4-[4-[(4-methylphenyl)methyl]piperazine-1-sulfonyl]phenyl)-N'-[(pyridin-3-yl)methyl]thiourea [Xu 2015]; N-(4-[4-[(4-nitrophenyl)methyl]piperazine-1-sulfonyl]phenyl)-N'-[(pyridin-3-yl)methyl]thiourea [Xu 2015]
Inhibitors (-) in Homo sapiens: N-(4-[4-[(furan-2-yl)methyl]piperazine-1-sulfonyl]phenyl)-N'-[(pyridin-3-yl)methyl]thiourea [Xu 2015]; N-(4-[4-[(furan-3-yl)methyl]piperazine-1-sulfonyl]phenyl)-N'-[(pyridin-3-yl)methyl]thiourea [Xu 2015]; N-(4-[4-[(naphthalen-2-yl)methyl]piperazine-1-sulfonyl]phenyl)-N'-[(pyridin-3-yl)methyl]thiourea [Xu 2015]; N-benzyl-4-[[(pyridin-3-ylmethyl)carbamothioyl]amino]benzenesulfonamide [Xu 2015]; N-phenyl-4-[[(pyridin-3-ylmethyl)carbamothioyl]amino]benzenesulfonamide [Xu 2015]; N-[(pyridin-3-yl)methyl]-N'-(4-[4-[(pyridin-3-yl)methyl]piperazine-1-sulfonyl]phenyl)thiourea [Xu 2015]; N-[(pyridin-3-yl)methyl]-N'-(4-[4-[(pyridin-4-yl)methyl]piperazine-1-sulfonyl]phenyl)thiourea [Xu 2015]; N-[(pyridin-3-yl)methyl]-N'-(4-[4-[(thiophen-2-yl)methyl]piperazine-1-sulfonyl]phenyl)thiourea [Xu 2015]; N-[(pyridin-3-yl)methyl]-N'-(4-[4-[(thiophen-3-yl)methyl]piperazine-1-sulfonyl]phenyl)thiourea [Xu 2015]; N-[(pyridin-3-yl)methyl]-N'-[4-(4-[[4-(trifluoromethoxy)phenyl]methyl]piperazine-1-sulfonyl)phenyl]thiourea [Xu 2015]; N-[(pyridin-3-yl)methyl]-N'-[4-(4-[[4-(trifluoromethyl)phenyl]methyl]piperazine-1-sulfonyl)phenyl]thiourea [Xu 2015]; N-[(pyridin-3-yl)methyl]-N'-[4-[4-(pyridin-2-yl)piperazine-1-sulfonyl]phenyl]thiourea [Xu 2015]; N-[4-(4-acetylpiperazine-1-sulfonyl)phenyl]-N'-[(pyridin-3-yl)methyl]thiourea [Xu 2015]; N-[4-(4-benzylpiperazine-1-sulfonyl)phenyl]-N'-[(pyridin-3-yl)methyl]thiourea [Xu 2015]; N-[4-(4-cyclohexylpiperazine-1-sulfonyl)phenyl]-N'-[(pyridin-3-yl)methyl]thiourea [Xu 2015]; N-[4-[(4E)-4-(2,3-dimethoxybenzylidene)-5-oxo-4,5-dihydro-1,3-oxazol-2-yl]phenyl]thiophene-2-carboxamide [Xu 2015]; N-[4-[4-(4-methylphenyl)piperazine-1-sulfonyl]phenyl]-N'-[(pyridin-3-yl)methyl]thiourea [Xu 2015]; tert-butyl 4-[4-([[(pyridin-3-yl)methyl]carbamothioyl]amino)benzene-1-sulfonyl]piperazine-1-carboxylate [Xu 2015]; APO866 (formerly FK866) [Zabka 2015]; GMX-1778 (formerly CHS-828) [Zabka 2015]; GNE-617 [Zabka 2015]; GNE-618 [Zabka 2015]; GNE-643 [Zabka 2015]; GNE-875 [Zabka 2015]; N-[(5-[[3-(trifluoromethyl)phenyl]sulfonyl]pyridin-2-yl)methyl]furo[2,3-c]pyridine-2-carboxamide [Zabka 2015]; FK866 (selective inhibitor) [Oita 2018]; GMX1778 [Oita 2018, Curtin 2017]; N-([4-(3,5-difluorobenzene-1-sulfonyl)phenyl]methyl)imidazo[1,2-a]pyridine-6-carboxamide (GNE-617) [Oita 2018]; (3R,5R,7R)-N-(4-((E)-3-(pyridin-3-yl)acrylamido)butyl)adamantane-1-carboxamide [Asawa 2019]; (E)-N-(4-(1,12-dicarba-closo-dodecaboranyl)amidebutyl)-3-(pyridin-3-yl)acrylamide [Asawa 2019]
Inhibitors (-) in Homo sapiens: (E)-N-(4-(1,12-dicarba-closo-dodecaboranyl)amidepentyl)-3-(pyridin-3-yl)acrylamide [Asawa 2019]; (E)-N-(4-(1,7-dicarba-closo-dodecaboranyl)amidebutyl)-3-(pyridin-3-yl)acrylamide [Asawa 2019]; (E)-N-(4-(1-(1,12-dicarba-closo-dodecaboranyl)piperidin-4-yl)butyl)-3-(pyridin-3-yl)acrylamide [Asawa 2019]; (E)-N-(4-(1-benzoyl-1,12-dicarba-closo-dodecaboran-12-yl)amidebutyl)-3-(pyridin-3-yl)acrylamide [Asawa 2019]; (E)-N-(4-(1-trimethylsilyl-1,12-dicarba-closododecaboran-12-yl)amidebutyl)-3-(pyridin-3-yl)acrylamide [Asawa 2019]; (E)-N-(4-(4-(1,12-dicarba-closo-dodecaboranecarbonyl)-1,12-dicarba-closo-dodecaboranyl)butyl)-3-(pyridin-3-yl)acrylamide [Asawa 2019]; (E)-N-(4-(4-(1,12-dicarba-closo-dodecaboranecarbonyl)-1,7-dicarba-closo-dodecaboranyl)butyl)-3-(pyridin-3-yl)acrylamide [Asawa 2019]; (E)-N-(4-(4-(1,12-dicarba-closo-dodecaboranyl(hydroxy)methyl)-1,12-dicarba-closo-dodecaboranyl)butyl)-3-(pyridin-3-yl)acrylamide [Asawa 2019]; (E)-N-(4-(4-(1,7-dicarba-closo-dodecaboranecarbonyl)-1,12-dicarba-closo-dodecaboranyl)butyl)-3-(pyridin-3-yl)acrylamide [Asawa 2019]; 1-((E)-4-(3-(pyridin-3-yl)acrylamido)hexyl)-1,12-dicarba-closo-dodecaborane [Asawa 2019]; 1-((E)-4-(3-(pyridin-3-yl)acrylamido)hexyl)-1,2-dicarba-closo-dodecaborane [Asawa 2019]; 1-((E)-4-(3-(pyridin-3-yl)acrylamido)pentyl)-1,2-dicarba-closo-dodecaborane [Asawa 2019]; 1-(4-(4-(pyridin-3-yl)-1H-1,2,3-triazol-1-yl)butyl)-1,2-dicarba-closo-dodecaborane [Asawa 2019]; 1-(4-(4-(pyridin-3-yl)-1H-1,2,3-triazol-1-yl)pentyl)-1,2-dicarba-closo-dodecaborane [Asawa 2019]; 1-(5-(1H-pyrrolo[3,2-c]pyridine-2-carboxamido)butyl)-1,2-dicarba-closo-dodecaborane [Asawa 2019]; 1-(5-(1H-pyrrolo[3,2-c]pyridine-2-carboxamido)pentyl)-1,2-dicarba-closo-dodecaborane [Asawa 2019]; tert-butyl ((1,12-dicarba-closo-dodecaboranylamido)propyl)carbamate [Asawa 2019]; 4-chloro-N-[4-[(3-methylbutyl)carbamoyl]phenyl]-1,3-dihydro-2H-isoindole-2-carboxamide [Curtin 2017]; 5,6-dimethoxy-N-[4-[(3-methylbutyl)carbamoyl]phenyl]-1,3-dihydro-2H-isoindole-2-carboxamide [Curtin 2017]; 5-(hydroxymethyl)-N-[4-[(3-methylbutyl)carbamoyl]phenyl]-1,3-dihydro-2H-isoindole-2-carboxamide [Curtin 2017]; 5-chloro-N-(4-[1-[(2S)-oxolane-2-carbonyl]piperidin-4-yl]phenyl)-1,3-dihydro-2H-isoindole-2-carboxamide [Curtin 2017]; 5-cyano-N-[4-[(3-methylbutyl)carbamoyl]phenyl]-1,3-dihydro-2H-isoindole-2-carboxamide [Curtin 2017]; 5-fluoro-N-[4-[(3-methylbutyl)carbamoyl]phenyl]-1,3-dihydro-2H-isoindole-2-carboxamide [Curtin 2017]; 5-fluoro-N-[4-[1-(1-methylpiperidine-4-carbonyl)piperidin-4-yl]phenyl]-1,3-dihydro-2H-isoindole-2-carboxamide [Curtin 2017]
Inhibitors (-) in Homo sapiens: 5-fluoro-N-[4-[1-(2-hydroxy-2-methylpropanoyl)piperidin-4-yl]phenyl]-1,3-dihydro-2H-isoindole-2-carboxamide [Curtin 2017]; 5-methoxy-N-[4-[(3-methylbutyl)carbamoyl]phenyl]-1,3-dihydro-2H-isoindole-2-carboxamide [Curtin 2017]; 5-methyl-N-[4-[(3-methylbutyl)carbamoyl]phenyl]-1,3-dihydro-2H-isoindole-2-carboxamide [Curtin 2017]; methyl 4-[(1,3-dihydro-2H-isoindole-2-carbonyl)amino]benzoate [Curtin 2017]; N-(4-carbamoylphenyl)-1,3-dihydro-2H-isoindole-2-carboxamide [Curtin 2017]; N-(4-methylphenyl)-1,3-dihydro-2H-isoindole-2-carboxamide [Curtin 2017]; N-(4-[1-[2-methyl-2-(4-methylpiperazin-1-yl)propanoyl]piperidin-4-yl]phenyl)-1,3-dihydro-2H-isoindole-2-carboxamide [Curtin 2017]; N-(4-[[(2S)-1-hydroxy-4-methylpentan-2-yl]carbamoyl]phenyl)-1,3-dihydro-2H-isoindole-2-carboxamide [Curtin 2017]; N-(4-[[(oxan-3-yl)methyl]carbamoyl]phenyl)-1,3-dihydro-2H-isoindole-2-carboxamide [Curtin 2017]; N-(4-[[(oxolan-3-yl)methyl]carbamoyl]phenyl)-1,3-dihydro-2H-isoindole-2-carboxamide [Curtin 2017]; N-(4-[[1-(2-methylbutanoyl)piperidin-4-yl]oxy]phenyl)-1,3-dihydro-2H-isoindole-2-carboxamide [Curtin 2017]; N-([4-[1-(oxan-4-yl)piperidine-4-sulfonyl]phenyl]methyl)-1,3-dihydro-2H-pyrrolo[3,4-c]pyridine-2-carboxamide [Curtin 2017]; N-[3-[(3-methylbutyl)carbamoyl]phenyl]-1,3-dihydro-2H-isoindole-2-carboxamide [Curtin 2017]; N-[4-(1-benzoyl-1,2,3,6-tetrahydropyridin-4-yl)phenyl]-1,3-dihydro-2H-isoindole-2-carboxamide [Curtin 2017]; N-[4-(1-benzoylazetidin-3-yl)phenyl]-5-fluoro-1,3-dihydro-2H-isoindole-2-carboxamide [Curtin 2017]; N-[4-(1-benzoylpiperidin-4-yl)butyl]-1,3-dihydro-2H-isoindole-2-carboxamide [Curtin 2017]; N-[4-(1-benzoylpiperidin-4-yl)phenyl]-1,3-dihydro-2H-isoindole-2-carboxamide [Curtin 2017]; N-[4-(4-benzoylpiperazin-1-yl)phenyl]-1,3-dihydro-2H-isoindole-2-carboxamide [Curtin 2017]; N-[4-(benzenesulfonyl)phenyl]-1,3-dihydro-2H-isoindole-2-carboxamide [Curtin 2017]; N-[4-(benzylcarbamoyl)phenyl]-1,3-dihydro-2H-isoindole-2-carboxamide [Curtin 2017]; N-[4-(propylcarbamoyl)phenyl]-1,3-dihydro-2H-isoindole-2-carboxamide [Curtin 2017]; N-[4-([[(3S)-oxolan-3-yl]methyl]carbamoyl)phenyl]-1,3-dihydro-2H-isoindole-2-carboxamide [Curtin 2017]; N-[4-[(3,3-dimethylbutyl)(methyl)carbamoyl]phenyl]-1,3-dihydro-2H-isoindole-2-carboxamide [Curtin 2017]; N-[4-[(3,3-dimethylbutyl)carbamoyl]phenyl]-1,3-dihydro-2H-isoindole-2-carboxamide [Curtin 2017]; N-[4-[(3-methylbutyl)carbamoyl]phenyl]-1,3-dihydro-2H-isoindole-2-carboxamide [Curtin 2017]; N-[4-[(3-methylbutyl)carbamoyl]phenyl]-1,3-dihydro-2H-pyrrolo[3,4-c]pyridine-2-carboxamide [Curtin 2017]
Inhibitors (-) in Homo sapiens: N-[4-[(3-methylbutyl)carbamoyl]phenyl]-5-(trifluoromethyl)-1,3-dihydro-2H-isoindole-2-carboxamide [Curtin 2017]; N-[4-[(3-methylbutyl)sulfamoyl]phenyl]-1,3-dihydro-2H-isoindole-2-carboxamide [Curtin 2017]; N-[4-[(3-phenylpropyl)carbamoyl]phenyl]-1,3-dihydro-2H-isoindole-2-carboxamide [Curtin 2017]; N-[4-[(4-methylpentanoyl)amino]phenyl]-1,3-dihydro-2H-isoindole-2-carboxamide [Curtin 2017]; N-[4-[1-(1-methylcyclopropane-1-carbonyl)piperidin-4-yl]phenyl]-1,3-dihydro-2H-isoindole-2-carboxamide [Curtin 2017]; N-[4-[1-(2-methylpropanoyl)piperidin-4-yl]phenyl]-1,3-dihydro-2H-isoindole-2-carboxamide [Curtin 2017]; N-[4-[1-(3-hydroxy-3-methylbutanoyl)piperidin-4-yl]phenyl]-1,3-dihydro-2H-isoindole-2-carboxamide [Curtin 2017]; N-[4-[1-(3-methylbutyl)-1H-pyrazol-4-yl]phenyl]-1,3-dihydro-2H-isoindole-2-carboxamide [Curtin 2017]; N-[4-[1-(3-methyloxetane-3-carbonyl)piperidin-4-yl]phenyl]-1,3-dihydro-2H-isoindole-2-carboxamide [Curtin 2017]; N-[4-[1-(cyclopropanesulfonyl)piperidin-4-yl]phenyl]-5-fluoro-1,3-dihydro-2H-isoindole-2-carboxamide [Curtin 2017]; N-[4-[4-(pyridin-2-yl)piperazine-1-carbonyl]phenyl]-1,3-dihydro-2H-isoindole-2-carboxamide [Curtin 2017]; N-[5-[(3-methylbutyl)carbamoyl]pyridin-2-yl]-1,3-dihydro-2H-isoindole-2-carboxamide [Curtin 2017]; N-[6-[(3-methylbutyl)carbamoyl]pyridin-3-yl]-1,3-dihydro-2H-isoindole-2-carboxamide [Curtin 2017]; N-[[4-(3,5-difluorobenzene-1-sulfonyl)phenyl]methyl]imidazo[1,2-a]pyridine-6-carboxamide [Curtin 2017]; N-[[4-(benzenesulfonyl)phenyl]methyl]-1,3-dihydro-2H-isoindole-2-carboxamide [Curtin 2017]; (2E)-3-(pyridin-3-yl)-N-[6-(3-[[4-(trifluoromethyl)phenyl]sulfamoyl]phenyl)hexyl]prop-2-enamide [Zhang 2019]; (2E)-N-(6-[3-[(2,5-dimethylphenyl)sulfamoyl]phenyl]hexyl)-3-(pyridin-3-yl)prop-2-enamide [Zhang 2019]; (2E)-N-(6-[3-[(2-methylphenyl)sulfamoyl]phenyl]hexyl)-3-(pyridin-3-yl)prop-2-enamide (most potent inhibitor) [Zhang 2019]; (2E)-N-(6-[3-[(3-chloro-4-fluorophenyl)sulfamoyl]phenyl]hexyl)-3-(pyridin-3-yl)prop-2-enamide [Zhang 2019]; (2E)-N-(6-[3-[(3-methylphenyl)sulfamoyl]phenyl]hexyl)-3-(pyridin-3-yl)prop-2-enamide [Zhang 2019]; (2E)-N-(6-[3-[(4-chlorophenyl)sulfamoyl]phenyl]hexyl)-3-(pyridin-3-yl)prop-2-enamide [Zhang 2019]; (2E)-N-(6-[3-[(4-ethylphenyl)sulfamoyl]phenyl]hexyl)-3-(pyridin-3-yl)prop-2-enamide [Zhang 2019]; (2E)-N-(6-[3-[(4-fluorophenyl)sulfamoyl]phenyl]hexyl)-3-(pyridin-3-yl)prop-2-enamide [Zhang 2019]; (2E)-N-(6-[3-[(4-methylphenyl)sulfamoyl]phenyl]hexyl)-3-(pyridin-3-yl)prop-2-enamide [Zhang 2019]
Inhibitors (-) in Homo sapiens: (2E)-N-(6-[3-[(4-phenoxyphenyl)sulfamoyl]phenyl]hexyl)-3-(pyridin-3-yl)prop-2-enamide [Zhang 2019]; (2E)-N-(6-[3-[(4-tert-butylphenyl)sulfamoyl]phenyl]hexyl)-3-(pyridin-3-yl)prop-2-enamide [Zhang 2019]; (2E)-N-[3-[3-(phenylsulfamoyl)phenyl]propyl]-3-(pyridin-3-yl)prop-2-enamide [Zhang 2019]; (2E)-N-[3-[4-(phenylsulfamoyl)phenyl]propyl]-3-(pyridin-3-yl)prop-2-enamide [Zhang 2019]; (2E)-N-[4-[4-(phenylsulfamoyl)phenyl]butyl]-3-(pyridin-3-yl)prop-2-enamide [Zhang 2019]; (2E)-N-[5-[3-(phenylsulfamoyl)phenyl]pentyl]-3-(pyridin-3-yl)prop-2-enamide [Zhang 2019]; (2E)-N-[5-[4-(phenylsulfamoyl)phenyl]pentyl]-3-(pyridin-3-yl)prop-2-enamide [Zhang 2019]; (2E)-N-[5-[4-([[2-(1H-indol-3-yl)ethyl](propan-2-yl)amino]methyl)anilino]pentyl]-3-(pyridin-3-yl)prop-2-enamide [Zhang 2019]; (2E)-N-[6-[3-(phenylsulfamoyl)phenyl]hexyl]-3-(pyridin-3-yl)prop-2-enamide [Zhang 2019]; (2E)-N-[6-[4-(phenylsulfamoyl)phenyl]hexyl]-3-(pyridin-3-yl)prop-2-enamide [Zhang 2019]; (2E)-N-[7-[3-(phenylsulfamoyl)phenyl]heptyl]-3-(pyridin-3-yl)prop-2-enamide [Zhang 2019]; (2E)-N-[7-[4-(phenylsulfamoyl)phenyl]heptyl]-3-(pyridin-3-yl)prop-2-enamide [Zhang 2019]; 4-[[(3,7-dimethyl-4-oxo-3,4-dihydro-1,2,3-benzotriazin-6-yl)methyl](3-methylbut-2-en-1-yl)amino]-N-[(pyridin-3-yl)methyl]benzamide [Zhang 2019]; 4-[[(4-tert-butylbenzene-1-sulfonyl)amino]methyl]-N-(pyridin-3-yl)benzamide [Zhang 2019]; 6-[(benzylcarbamoyl)amino]-N-cyclohexyl-N-[2-(morpholin-4-yl)ethoxy]hexane-1-sulfonamide [Zhang 2019]; CHS828 (also known as GMX1778) [Zhang 2019]; N-([1,1'-biphenyl]-2-yl)-8-[4-(pyridin-3-yl)-1H-1,2,3-triazol-1-yl]octanamide [Zhang 2019]; N-([4-[(3,5-difluorophenyl)methyl]phenyl]methyl)imidazo[1,2-a]pyridine-6-carboxamide [Zhang 2019]; N-[2-chloro-5-(trifluoromethyl)phenyl]-4-([[(pyridin-3-yl)methyl]carbamoyl]amino)benzene-1-sulfonamide [Zhang 2019]; N-[4-(8-oxa-3-azabicyclo[3.2.1]octane-3-sulfonyl)phenyl]-N'-[(pyridin-3-yl)methyl]urea [Zhang 2019]; N-[4-(benzenesulfonyl)phenyl]-2-(pyridin-3-yl)cyclopropane-1-carboxamide [Zhang 2019]; N-[[4-(6-methylpyridine-3-sulfonyl)phenyl]methyl]-1,3-dihydro-2H-pyrrolo[3,4-c]pyridine-2-carboxamide [Zhang 2019]; 2'-methyl-N-[7-[4-(pyridin-3-yl)-1H-1,2,3-triazol-1-yl]heptyl][1,1'-biphenyl]-2-carboxamide [Aprile 2020]; 2-(4-[[4-(pyridin-3-yl)-1H-1,2,3-triazol-1-yl]methyl]phenyl)ethyl [1,1'-biphenyl]-2-ylcarbamate [Aprile 2020]; 2-(pyridin-3-yl)-N-[7-[4-(pyridin-3-yl)-1H-1,2,3-triazol-1-yl]heptyl]benzamide [Aprile 2020, Travelli 2019]; 2-bromo-N-[2-(4-[[4-(pyridin-3-yl)-1H-1,2,3-triazol-1-yl]methyl]phenyl)ethyl]benzene-1-sulfonamide [Aprile 2020]
Inhibitors (-) in Homo sapiens: 3-(1-[6-[(2'-methyl[1,1'-biphenyl]-2-yl)oxy]hexyl]-1H-1,2,3-triazol-4-yl)pyridine [Aprile 2020]; 3-(1-[6-[([1,1'-biphenyl]-2-yl)oxy]hexyl]-1H-1,2,3-triazol-4-yl)pyridine [Aprile 2020]; 3-(1-[6-[2-(pyridin-3-yl)phenoxy]hexyl]-1H-1,2,3-triazol-4-yl)pyridine [Aprile 2020]; 3-(1-[7-[([1,1'-biphenyl]-2-yl)oxy]heptyl]-1H-1,2,3-triazol-4-yl)pyridine [Aprile 2020]; 3-(1-[7-[4-([1,1'-biphenyl]-2-yl)-1H-1,2,3-triazol-1-yl]heptyl]-1H-1,2,3-triazol-4-yl)pyridine [Aprile 2020]; 3-(1-[8-[([1,1'-biphenyl]-2-yl)oxy]octyl]-1H-1,2,3-triazol-4-yl)pyridine [Aprile 2020]; 3-[1-[(4-[2-[([1,1'-biphenyl]-2-yl)oxy]ethyl]phenyl)methyl]-1H-1,2,3-triazol-4-yl]pyridine [Aprile 2020]; 6-[4-(pyridin-3-yl)-1H-1,2,3-triazol-1-yl]hexyl [1,1'-biphenyl]-2-ylcarbamate [Aprile 2020]; 7-(4-[[4-(pyridin-3-yl)-1H-1,2,3-triazol-1-yl]methyl]phenyl)heptyl [1,1'-biphenyl]-2-ylcarbamate [Aprile 2020]; N-(4-[3-[4-(pyridin-3-yl)-1H-1,2,3-triazol-1-yl]propyl]phenyl)[1,1'-biphenyl]-2-carboxamide [Aprile 2020]; N-[([1,1'-biphenyl]-2-yl)methyl]-2-(4-[[4-(pyridin-3-yl)-1H-1,2,3-triazol-1-yl]methyl]phenyl)ethan-1-amine [Aprile 2020]; N-[1,1'-biphenyl]-2-yl-N'-[2-(4-[[4-(pyridin-3-yl)-1H-1,2,3-triazol-1-yl]methyl]phenyl)ethyl]urea [Aprile 2020]; N-[1,1'-biphenyl]-2-yl-N'-[6-[4-(pyridin-3-yl)-1H-1,2,3-triazol-1-yl]hexyl]urea [Aprile 2020]; N-[1,1'-biphenyl]-2-yl-N'-[7-[4-(pyridin-3-yl)-1H-1,2,3-triazol-1-yl]heptyl]urea [Aprile 2020]; N-[2-(4-[[4-(pyridin-3-yl)-1H-1,2,3-triazol-1-yl]methyl]phenyl)ethyl][1,1'-biphenyl]-2-carboxamide [Aprile 2020]; N-[2-(4-[[4-(pyridin-3-yl)-1H-1,2,3-triazol-1-yl]methyl]phenyl)ethyl][1,1'-biphenyl]-2-sulfonamide [Aprile 2020]; N-[6-[4-(pyridin-3-yl)-1H-1,2,3-triazol-1-yl]hexyl][1,1'-biphenyl]-2-carboxamide [Aprile 2020]; N-[7-[4-(pyridin-3-yl)-1H-1,2,3-triazol-1-yl]heptyl][1,1'-biphenyl]-2-carboxamide [Aprile 2020]; N-[8-[4-(pyridin-3-yl)-1H-1,2,3-triazol-1-yl]octyl][1,1'-biphenyl]-2-sulfonamide [Aprile 2020]; (2E)-3-(6-aminopyridin-3-yl)-N-((5-[4-(4,4-difluoropiperidine-1-carbonyl)phenyl]-7-(4-fluorophenyl)-1-benzofuran-2-yl)methyl)prop-2-enamide (KPT-9274) [Travelli 2019]; (2E)-N-[4-(1-benzoylpiperidin-4-yl)butyl]-3-(pyridin-3-yl)prop-2-enamide (FK866) [Travelli 2019]; 2'-([7-[4-(pyridin-3-yl)-1H-1,2,3-triazol-1-yl]heptyl]carbamoyl)[1,1'-biphenyl]-2-carboxylic acid [Travelli 2019]; 2'-([7-[4-(pyridin-3-yl)-1H-1,2,3-triazol-1-yl]heptyl]carbamoyl)[1,1'-biphenyl]-3-carboxylic acid [Travelli 2019]; 2'-([7-[4-(pyridin-3-yl)-1H-1,2,3-triazol-1-yl]heptyl]carbamoyl)[1,1'-biphenyl]-4-carboxylic acid [Travelli 2019]
Inhibitors (-) in Homo sapiens: 2'-[(aminooxy)carbonyl]-N-[7-[4-(pyridin-3-yl)-1H-1,2,3-triazol-1-yl]heptyl][1,1'-biphenyl]-2-carboxamide [Travelli 2019]; 2-(4-[[4-(1-ethoxyethenyl)piperidin-1-yl]methyl]-1H-1,2,3-triazol-1-yl)-N-[7-[4-(pyridin-3-yl)-1H-1,2,3-triazol-1-yl]heptyl]benzamide [Travelli 2019]; 2-(4-[[4-(propan-2-yl)piperazin-1-yl]methyl]-1H-1,2,3-triazol-1-yl)-N-[7-[4-(pyridin-3-yl)-1H-1,2,3-triazol-1-yl]heptyl]benzamide [Travelli 2019]; 2-(4-[[bis(2-hydroxyethyl)amino]methyl]-1H-1,2,3-triazol-1-yl)-N-[7-[4-(pyridin-3-yl)-1H-1,2,3-triazol-1-yl]heptyl]benzamide [Travelli 2019]; 2-[4-[(4-hydroxypiperidin-1-yl)methyl]-1H-1,2,3-triazol-1-yl]-N-[7-[4-(pyridin-3-yl)-1H-1,2,3-triazol-1-yl]heptyl]benzamide [Travelli 2019]; 2-[4-[(4-methylpiperazin-1-yl)methyl]-1H-1,2,3-triazol-1-yl]-N-[7-[4-(pyridin-3-yl)-1H-1,2,3-triazol-1-yl]heptyl]benzamide (inhibitor of the extracellular enzyme form) [Travelli 2019]; 2-[4-[(dimethylamino)methyl]-1H-1,2,3-triazol-1-yl]-N-[7-[4-(pyridin-3-yl)-1H-1,2,3-triazol-1-yl]heptyl]benzamide [Travelli 2019]; 2-[4-[(morpholin-4-yl)methyl]-1H-1,2,3-triazol-1-yl]-N-[7-[4-(pyridin-3-yl)-1H-1,2,3-triazol-1-yl]heptyl]benzamide [Travelli 2019]; 2-[4-[(piperidin-1-yl)methyl]-1H-1,2,3-triazol-1-yl]-N-[7-[4-(pyridin-3-yl)-1H-1,2,3-triazol-1-yl]heptyl]benzamide [Travelli 2019]; N-(7-[4-(pyridin-3-yl)-1H-1,2,3-triazol-1-yl]heptyl)[1,1'-biphenyl]-2-carboxamide (MV78) [Travelli 2019]; N-([1,1'-biphenyl]-2-yl)-8-[4-(pyridin-3-yl)-1H-1,2,3-triazol-1-yl]octanamide (GPP78) [Travelli 2019]; N-[6-(4-chlorophenoxy)hexyl]-N''-cyano-N'-phenylguanidine (CHS828) [Travelli 2019]; N-[7-[4-(1-oxo-1lambda(5)-pyridin-3-yl)-1H-1,2,3-triazol-1-yl]heptyl][1,1'-biphenyl]-2-carboxamide [Travelli 2019]; N-[7-[4-(pyridin-3-yl)-1H-1,2,3-triazol-1-yl]heptyl]-2-(1H-1,2,3-triazol-1-yl)benzamide (inhibitor of the intracellular enzyme form) [Travelli 2019]; N-[7-[4-(pyridin-3-yl)-1H-1,2,3-triazol-1-yl]heptyl]-2-(1H-1,2,3-triazol-4-yl)benzamide [Travelli 2019]; N-[7-[4-(pyridin-3-yl)-1H-1,2,3-triazol-1-yl]heptyl]-2-[4-[(pyrrolidin-1-yl)methyl]-1H-1,2,3-triazol-1-yl]benzamide [Travelli 2019]; teglarinad (water soluble pro-drug of N-[6-(4-chlorophenoxy)hexyl]-N''-cyano-N'-phenylguanidine (CHS828)) [Travelli 2019]; FK866 (specific inhibitor) [Audrito 2020]
Ki in Homo sapiens: 0.0003 mM for FK866 (free enzyme) [Hasmann 2003]; 0.0004 mM for FK866 (enzyme-substrate complex) [Hasmann 2003]; for NAD+ (> 100 microM, with respect to nicotinamide, in absence of ATP) [Burgos 2008]; for NADH (> 100 microM, with respect to nicotinamide, in absence of ATP) [Burgos 2008]; for ATP (> 4 mM, inhibition of NMN synthesis by phosphorylated NAMPT) [Burgos 2008]; for FK866 (10 +/-1 pM, with respect to alpha-D-5-phosphoribosyl 1-diphosphate (PRPP), in presence of 2.5 mM ATP, KM/Ki = 63000, 200 microM PRPP, 100 nM nicotinamide, 2.2 nM NAMPT, 15 min) [Burgos 2008]; for FK866 (150 +/-18 pM, with respect to nicotinamide, in presence of 2.5 mM ATP, KM/Ki = 33, 200 microM PRPP, 100 nM nicotinamide, 2.2 nM NAMPT, 15 min) [Burgos 2008]; for FK866 (5000 +/-500 pM, with respect to nicotinamide, in absence of ATP, KM/Ki = 171, 100 microM PRPP, 1 microM nicotinamide, 88 nM NAMPT, 15 min) [Burgos 2008]; for FK866 (730 +/-75 pM, with respect to alpha-D-5-phosphoribosyl 1-diphosphate (PRPP), in absence of ATP, KM/Ki = 9863, 100 microM PRPP, 1 microM nicotinamide, 88 nM NAMPT, 15 min) [Burgos 2008]; 0.00014 mM for NAD+ (with respect to alpha-D-5-phosphoribosyl 1-diphosphate (PRPP), in presence of 2.5 mM ATP, KM/Ki = 5, 200 microM PRPP, 100 nM nicotinamide, 2.2 nM NAMPT, 15 min) [Burgos 2008]; 0.00016 mM for 5P-DADMe-NMN (with respect to alpha-D-5-phosphoribosyl 1-diphosphate (PRPP), in presence of 2.5 mM ATP, KM/Ki = 4, 200 microM PRPP, 100 nM nicotinamide, 2.2 nM NAMPT, 15 min) [Burgos 2008]; 0.00022 mM for NADH (with respect to alpha-D-5-phosphoribosyl 1-diphosphate (PRPP), in presence of 2.5 mM ATP, KM/Ki = 3, 200 microM PRPP, 100 nM nicotinamide, 2.2 nM NAMPT, 15 min) [Burgos 2008]; 0.00025 mM for nicotinamide (NMN synthesis) [Burgos 2008]; 0.00053 mM for 5P-DADMe-NMN (with respect to alpha-D-5-phosphoribosyl 1-diphosphate (PRPP), in absence of ATP, KM/Ki = 14, 100 microM PRPP, 1 microM nicotinamide, 88 nM NAMPT, 15 min) [Burgos 2008]; 0.0021 mM for NAD+ (with respect to nicotinamide, in presence of 2.5 mM ATP, KM/Ki <1, 200 microM PRPP, 100 nM nicotinamide, 2.2 nM NAMPT, 15 min) [Burgos 2008]; 0.0025 mM for 5P-DADMe-NMN (with respect to nicotinamide, in presence of 2.5 mM ATP, KM/Ki <1, 200 microM PRPP, 100 nM nicotinamide, 2.2 nM NAMPT, 15 min) [Burgos 2008]; 0.003 mM for nicotinamide (NMN synthesis, in presence of 5 microM NAD+) [Burgos 2008]; 0.0032 mM for NADH (with respect to nicotinamide, in presence of 2.5 mM ATP, KM/Ki <1, 200 microM PRPP, 100 nM nicotinamide, 2.2 nM NAMPT, 15 min) [Burgos 2008]
Ki in Homo sapiens: 0.0071 mM for 5P-DADMe-NMN (with respect to nicotinamide, in absence of ATP, KM/Ki <1, 100 microM PRPP, 1 microM nicotinamide, 88 nM NAMPT, 15 min) [Burgos 2008]; 0.000001 mM for N-[4-(1-benzoylpiperidin-4-yl)phenyl]-1,3-dihydro-2H-isoindole-2-carboxamide (pH and temperature not specified in the publication) [Curtin 2017]; 0.0000015 mM for N-(4-[1-[2-methyl-2-(4-methylpiperazin-1-yl)propanoyl]piperidin-4-yl]phenyl)-1,3-dihydro-2H-isoindole-2-carboxamide (pH and temperature not specified in the publication) [Curtin 2017]; 0.0000016 mM for N-[4-(1-benzoylpiperidin-4-yl)butyl]-1,3-dihydro-2H-isoindole-2-carboxamide (pH and temperature not specified in the publication) [Curtin 2017]; 0.0000017 mM for 5-chloro-N-(4-[1-[(2S)-oxolane-2-carbonyl]piperidin-4-yl]phenyl)-1,3-dihydro-2H-isoindole-2-carboxamide (pH and temperature not specified in the publication) [Curtin 2017]; 0.0000019 mM for N-[4-(1-benzoylazetidin-3-yl)phenyl]-5-fluoro-1,3-dihydro-2H-isoindole-2-carboxamide (pH and temperature not specified in the publication) [Curtin 2017]; 0.0000025 mM for 5-fluoro-N-[4-[1-(2-hydroxy-2-methylpropanoyl)piperidin-4-yl]phenyl]-1,3-dihydro-2H-isoindole-2-carboxamide (pH and temperature not specified in the publication) [Curtin 2017]; 0.000003 mM for FK866 (pH and temperature not specified in the publication) [Curtin 2017]; 0.000003 mM for GMX1778 (pH and temperature not specified in the publication) [Curtin 2017]; 0.000003 mM for N-[4-(1-benzoyl-1,2,3,6-tetrahydropyridin-4-yl)phenyl]-1,3-dihydro-2H-isoindole-2-carboxamide (pH and temperature not specified in the publication) [Curtin 2017]; 0.0000039 mM for N-[4-[1-(cyclopropanesulfonyl)piperidin-4-yl]phenyl]-5-fluoro-1,3-dihydro-2H-isoindole-2-carboxamide (pH and temperature not specified in the publication) [Curtin 2017]; 0.0000043 mM for N-[4-[1-(1-methylcyclopropane-1-carbonyl)piperidin-4-yl]phenyl]-1,3-dihydro-2H-isoindole-2-carboxamide (pH and temperature not specified in the publication) [Curtin 2017]; 0.0000047 mM for 5-cyano-N-[4-[(3-methylbutyl)carbamoyl]phenyl]-1,3-dihydro-2H-isoindole-2-carboxamide (pH and temperature not specified in the publication) [Curtin 2017]; 0.0000049 mM for 5-(hydroxymethyl)-N-[4-[(3-methylbutyl)carbamoyl]phenyl]-1,3-dihydro-2H-isoindole-2-carboxamide (pH and temperature not specified in the publication) [Curtin 2017]; 0.0000051 mM for N-[4-[1-(3-methyloxetane-3-carbonyl)piperidin-4-yl]phenyl]-1,3-dihydro-2H-isoindole-2-carboxamide (pH and temperature not specified in the publication) [Curtin 2017]
Ki in Homo sapiens: 0.0000054 mM for N-[5-[(3-methylbutyl)carbamoyl]pyridin-2-yl]-1,3-dihydro-2H-isoindole-2-carboxamide (pH and temperature not specified in the publication) [Curtin 2017]; 0.0000056 mM for N-[4-[1-(3-hydroxy-3-methylbutanoyl)piperidin-4-yl]phenyl]-1,3-dihydro-2H-isoindole-2-carboxamide (pH and temperature not specified in the publication) [Curtin 2017]; 0.0000075 mM for N-[4-[(3-methylbutyl)carbamoyl]phenyl]-1,3-dihydro-2H-pyrrolo[3,4-c]pyridine-2-carboxamide (pH and temperature not specified in the publication) [Curtin 2017]; 0.0000079 mM for 5-fluoro-N-[4-[(3-methylbutyl)carbamoyl]phenyl]-1,3-dihydro-2H-isoindole-2-carboxamide (pH and temperature not specified in the publication) [Curtin 2017]; 0.000009 mM for N-[4-[(3-phenylpropyl)carbamoyl]phenyl]-1,3-dihydro-2H-isoindole-2-carboxamide (pH and temperature not specified in the publication) [Curtin 2017]; 0.0000094 mM for 5-fluoro-N-[4-[1-(1-methylpiperidine-4-carbonyl)piperidin-4-yl]phenyl]-1,3-dihydro-2H-isoindole-2-carboxamide (pH and temperature not specified in the publication) [Curtin 2017]; 0.000011 mM for N-[4-[(3-methylbutyl)carbamoyl]phenyl]-1,3-dihydro-2H-isoindole-2-carboxamide (pH and temperature not specified in the publication) [Curtin 2017]; 0.000013 mM for 5-methyl-N-[4-[(3-methylbutyl)carbamoyl]phenyl]-1,3-dihydro-2H-isoindole-2-carboxamide (pH and temperature not specified in the publication) [Curtin 2017]; 0.000013 mM for N-(4-[[(oxan-3-yl)methyl]carbamoyl]phenyl)-1,3-dihydro-2H-isoindole-2-carboxamide (pH and temperature not specified in the publication) [Curtin 2017]; 0.000014 mM for N-[4-[(3,3-dimethylbutyl)carbamoyl]phenyl]-1,3-dihydro-2H-isoindole-2-carboxamide (pH and temperature not specified in the publication) [Curtin 2017]; 0.000014 mM for N-[4-[4-(pyridin-2-yl)piperazine-1-carbonyl]phenyl]-1,3-dihydro-2H-isoindole-2-carboxamide (pH and temperature not specified in the publication) [Curtin 2017]; 0.000015 mM for N-[4-[1-(2-methylpropanoyl)piperidin-4-yl]phenyl]-1,3-dihydro-2H-isoindole-2-carboxamide (pH and temperature not specified in the publication) [Curtin 2017]; 0.000016 mM for 5-methoxy-N-[4-[(3-methylbutyl)carbamoyl]phenyl]-1,3-dihydro-2H-isoindole-2-carboxamide (pH and temperature not specified in the publication) [Curtin 2017]; 0.000017 mM for 4-chloro-N-[4-[(3-methylbutyl)carbamoyl]phenyl]-1,3-dihydro-2H-isoindole-2-carboxamide (pH and temperature not specified in the publication) [Curtin 2017]; 0.000018 mM for N-(4-[[1-(2-methylbutanoyl)piperidin-4-yl]oxy]phenyl)-1,3-dihydro-2H-isoindole-2-carboxamide (pH and temperature not specified in the publication) [Curtin 2017]
Ki in Homo sapiens: 0.000019 mM for N-(4-[[(2S)-1-hydroxy-4-methylpentan-2-yl]carbamoyl]phenyl)-1,3-dihydro-2H-isoindole-2-carboxamide (pH and temperature not specified in the publication) [Curtin 2017]; 0.000019 mM for N-[4-(4-benzoylpiperazin-1-yl)phenyl]-1,3-dihydro-2H-isoindole-2-carboxamide (pH and temperature not specified in the publication) [Curtin 2017]; 0.000019 mM for N-[4-(benzylcarbamoyl)phenyl]-1,3-dihydro-2H-isoindole-2-carboxamide (pH and temperature not specified in the publication) [Curtin 2017]; 0.000021 mM for N-[4-(benzenesulfonyl)phenyl]-1,3-dihydro-2H-isoindole-2-carboxamide (pH and temperature not specified in the publication) [Curtin 2017]; 0.000023 mM for N-[4-[(3-methylbutyl)carbamoyl]phenyl]-5-(trifluoromethyl)-1,3-dihydro-2H-isoindole-2-carboxamide (pH and temperature not specified in the publication) [Curtin 2017]; 0.000023 mM for N-[4-[1-(3-methylbutyl)-1H-pyrazol-4-yl]phenyl]-1,3-dihydro-2H-isoindole-2-carboxamide (pH and temperature not specified in the publication) [Curtin 2017]; 0.000024 mM for N-(4-[[(oxolan-3-yl)methyl]carbamoyl]phenyl)-1,3-dihydro-2H-isoindole-2-carboxamide (pH and temperature not specified in the publication) [Curtin 2017]; 0.000057 mM for N-[6-[(3-methylbutyl)carbamoyl]pyridin-3-yl]-1,3-dihydro-2H-isoindole-2-carboxamide (pH and temperature not specified in the publication) [Curtin 2017]; 0.000058 mM for N-[4-[(4-methylpentanoyl)amino]phenyl]-1,3-dihydro-2H-isoindole-2-carboxamide (pH and temperature not specified in the publication) [Curtin 2017]; 0.000104 mM for N-[4-(propylcarbamoyl)phenyl]-1,3-dihydro-2H-isoindole-2-carboxamide (pH and temperature not specified in the publication) [Curtin 2017]; 0.000112 mM for methyl 4-[(1,3-dihydro-2H-isoindole-2-carbonyl)amino]benzoate (pH and temperature not specified in the publication) [Curtin 2017]; 0.00016 mM for N-[4-[(3,3-dimethylbutyl)(methyl)carbamoyl]phenyl]-1,3-dihydro-2H-isoindole-2-carboxamide (pH and temperature not specified in the publication) [Curtin 2017]; 0.00035 mM for N-[4-[(3-methylbutyl)sulfamoyl]phenyl]-1,3-dihydro-2H-isoindole-2-carboxamide (pH and temperature not specified in the publication) [Curtin 2017]; 0.000487 mM for N-[[4-(benzenesulfonyl)phenyl]methyl]-1,3-dihydro-2H-isoindole-2-carboxamide (pH and temperature not specified in the publication) [Curtin 2017]; 0.00056 mM for N-(4-carbamoylphenyl)-1,3-dihydro-2H-isoindole-2-carboxamide (pH and temperature not specified in the publication) [Curtin 2017]; 0.0022 mM for N-(4-methylphenyl)-1,3-dihydro-2H-isoindole-2-carboxamide (pH and temperature not specified in the publication) [Curtin 2017]
Ki in Homo sapiens: 0.0089 mM for N-[3-[(3-methylbutyl)carbamoyl]phenyl]-1,3-dihydro-2H-isoindole-2-carboxamide (Ki above 0.0089 mM, pH and temperature not specified in the publication) [Curtin 2017]; 0.009 mM for 5,6-dimethoxy-N-[4-[(3-methylbutyl)carbamoyl]phenyl]-1,3-dihydro-2H-isoindole-2-carboxamide (Ki above 0.009 mM, pH and temperature not specified in the publication) [Curtin 2017]
IC50 in Homo sapiens: 0.00011 mM for FK-866 (wild type protein, pH 8.5, 37°C) [Olesen 2010]; 0.008585 mM for FK-866 (H191R mutant protein, pH 8.5, 37°C) [Olesen 2010]; 0.0000045 mM for N-([4-[6-(morpholin-4-yl)pyridine-3-sulfonyl]phenyl]methyl)-1H-pyrazolo[3,4-b]pyridine-5-carboxamide (pH and temperature not specified in the publication) [Zheng 2013a]; 0.0000061 mM for N-(4-[[3-(trifluoromethyl)phenyl]sulfonyl]benzyl)-1H-pyrazolo[3,4-b]pyridine-5-carboxamide (pH and temperature not specified in the publication) [Zheng 2013a]; 0.0000077 mM for N-(4-[[3-(trifluoromethoxy)phenyl]sulfonyl]benzyl)-1H-pyrazolo[3,4-b]pyridine-5-carboxamide (pH and temperature not specified in the publication) [Zheng 2013a]; 0.0000079 mM for N-[4-[(3,5-difluorophenyl)sulfonyl]benzyl]-1H-pyrazolo[3,4-b]pyridine-5-carboxamide (pH and temperature not specified in the publication) [Zheng 2013a]; 0.0000082 mM for N-[4-(quinolin-3-ylsulfonyl)benzyl]-1H-pyrazolo[3,4-b]pyridine-5-carboxamide (pH and temperature not specified in the publication) [Zheng 2013a]; 0.00001 mM for N-(4-[[5-(trifluoromethyl)pyridin-3-yl]sulfonyl]benzyl)-1H-pyrazolo[3,4-b]pyridine-5-carboxamide (pH and temperature not specified in the publication) [Zheng 2013a]; 0.00001 mM for N-[4-[(1-propyl-1H-pyrazol-4-yl)sulfonyl]benzyl]-1H-pyrazolo[3,4-b]pyridine-5-carboxamide (pH and temperature not specified in the publication) [Zheng 2013a]; 0.000011 mM for N-[4-[(5-chloropyridin-3-yl)sulfonyl]benzyl]-1H-pyrazolo[3,4-b]pyridine-5-carboxamide (pH and temperature not specified in the publication) [Zheng 2013a]; 0.000012 mM for N-([4-[6-(dimethylamino)pyridine-3-sulfonyl]phenyl]methyl)-1H-pyrazolo[3,4-b]pyridine-5-carboxamide (pH and temperature not specified in the publication) [Zheng 2013a]; 0.000066 mM for N-[4-(phenylsulfonyl)benzyl]-1H-pyrazolo[3,4-b]pyridine-5-carboxamide (pH and temperature not specified in the publication) [Zheng 2013a]; 0.000088 mM for N-[4-(piperidin-1-ylsulfonyl)benzyl]-1H-pyrazolo[3,4-b]pyridine-5-carboxamide (pH and temperature not specified in the publication) [Zheng 2013a]; 0.000099 mM for N-(4-[[1-(propan-2-yl)-1H-pyrazol-4-yl]sulfonyl]benzyl)-1H-pyrazolo[3,4-b]pyridine-5-carboxamide (pH and temperature not specified in the publication) [Zheng 2013a]; 0.00011 mM for N-[[4-(7-oxa-2-azaspiro[3.5]nonane-2-sulfonyl)phenyl]methyl]-1H-pyrazolo[3,4-b]pyridine-5-carboxamide (pH and temperature not specified in the publication) [Zheng 2013a]; 0.00019 mM for N-[4-[(1-ethyl-1H-pyrazol-4-yl)sulfonyl]benzyl]-1H-pyrazolo[3,4-b]pyridine-5-carboxamide (pH and temperature not specified in the publication) [Zheng 2013a]

References:
[Hasmann 2003] Hasmann, M.; Schemainda, I. FK866, a highly specific noncompetitive inhibitor of nicotinamide phosphoribosyltransferase, represents a novel mechanism for induction of tumor cell apoptosis (2003), Cancer Res., 63, 7436-7442.
[Burgos 2008] Burgos, E.S.; Schramm, V.L. Weak Coupling of ATP Hydrolysis to the Chemical Equilibrium of Human Nicotinamide Phosphoribosyltransferase (2008), Biochemistry, 47, 11086-11096.
[Olesen 2010] Olesen, U.; Petersen, J.; Garten, A.; Kiess, W.; Yoshino, J.; Imai, S.; Christensen, M.; Fristrup, P.; Thougaard, A.; Björkling, F.; Jensen, P.; Nielsen, S.; Sehested, M. Target enzyme mutations are the molecular basis for resistance towards pharmacological inhibition of nicotinamide phosphoribosyltransferase (2010), BMC Cancer, 10, 677.
[Zheng 2013a] Zheng, X.; Bair, K.W.; Bauer, P.; Baumeister, T.; Bowman, K.K.; Buckmelter, A.J.; Caligiuri, M.; Clodfelter, K.H.; Feng, Y.; Han, B.; Ho, Y.C.; Kley, N.; Li, H.; Liang, X.; Liederer, B.M.; Lin, J.; Ly, J.; OBrien, T.; Oeh, J.; Oh, A.; Reynolds, D.J.; Sampath, D.; Sharma, G.; Skelton, N.; Smith, C.C.; Tremayne, J. Identification of amides derived from 1H-pyrazolo[3,4-b]pyridine-5-carboxylic acid as potent inhibitors of human nicotinamide phosphoribosyltransferase (NAMPT) (2013), Bioorg. Med. Chem. Lett., 23, 5488-5497.
[Xu 2015] Xu, T.Y.; Zhang, S.L.; Dong, G.Q.; Liu, X.Z.; Wang, X.; Lv, X.Q.; Qian, Q.J.; Zhang, R.Y.; Sheng, C.Q.; Miao, C.Y. Discovery and characterization of novel small-molecule inhibitors targeting nicotinamide phosphoribosyltransferase (2015), Sci. Rep., 5, 10043.
[Zabka 2015] Zabka, T.S.; Singh, J.; Dhawan, P.; Liederer, B.M.; Oeh, J.; Kauss, M.A.; Xiao, Y.; Zak, M.; Lin, T.; McCray, B.; La, N.; Nguyen, T.; Beyer, J.; Farman, C.; Uppal, H.; Dragovich, P.S.; OBrien, T.; Sampath, D.; Misner, D.L. Retinal toxicity, in vivo and in vitro, associated with inhibition of nicotinamide phosphoribosyltransferase (2015), Toxicol. Sci., 144, 163-172.
[Oita 2018] Oita, R.C.; Camp, S.M.; Ma, W.; Ceco, E.; Harbeck, M.; Singleton, P.; Messana, J.; Sun, X.; Wang, T.; Garcia, J.G.N. Novel mechanism for nicotinamide phosphoribosyltransferase inhibition of TNF-alpha-mediated apoptosis in human lung endothelial cells (2018), Am. J. Respir. Cell Mol. Biol., 59, 36-44 .
[Asawa 2019] Asawa, Y.; Katsuragi, K.; Sato, A.; Yoshimori, A.; Tanuma, S.I.; Nakamura, H. Structure-based drug design of novel carborane-containing nicotinamide phosphoribosyltransferase inhibitors (2019), Bioorg. Med. Chem., 27, 2832-2844 .
[Curtin 2017] Curtin, M.L.; Heyman, H.R.; Clark, R.F.; Sorensen, B.K.; Doherty, G.A.; Hansen, T.M.; Frey, R.R.; Sarris, K.A.; Aguirre, A.L.; Shrestha, A.; Tu, N.; Woller, K.; Pliushchev, M.A.; Sweis, R.F.; Cheng, M.; Wilsbacher, J.L.; Kovar, P.J.; Guo, J.; Cheng, D.; Longenecker, K.L.; Raich, D.; Korepanova, A.V.; Soni, N.B.; Algire, M.A. SAR and characterization of non-substrate isoindoline urea inhibitors of nicotinamide phosphoribosyltransferase (NAMPT) (2017), Bioorg. Med. Chem. Lett., 27, 3317-3325 .
[Zhang 2019] Zhang, K.; Ni, Y.; Chen, J.; Tu, Z.; Wu, X.; Chen, D.; Yao, H.; Jiang, S. Discovery of trans-3-(pyridin-3-yl)acrylamide-derived sulfamides as potent nicotinamide phosphoribosyltransferase (NAMPT) inhibitors for the potential treatment of cancer (2019), Bioorg. Med. Chem. Lett., 29, 1502-1506 .
[Aprile 2020] Aprile, S.; Galli, U.; Tron, G.C.; Del Grosso, E.; Travelli, C.; Grosa, G. Data on metabolic stability, aqueous solubility and CYP inhibition of novel triazole-based nicotinamide phosphoribosyltransferase (NAMPT) inhibitors (2020), Data Brief, 28, 105034 .
[Travelli 2019] Travelli, C.; Aprile, S.; Mattoteia, D.; Colombo, G.; Clemente, N.; Scanziani, E.; Terrazzino, S.; Alisi, M.A.; Polenzani, L.; Grosa, G.; Genazzani, A.A.; Tron, G.C.; Galli, U. Identification of potent triazolylpyridine nicotinamide phosphoribosyltransferase (NAMPT) inhibitors bearing a 1,2,3-triazole tail group (2019), Eur. J. Med. Chem., 181, 111576 .
[Audrito 2020] Audrito, V.; Manago, A.; Gaudino, F.; Deaglio, S. Targeting metabolic reprogramming in metastatic melanoma The key role of nicotinamide phosphoribosyltransferase (NAMPT) (2020), Semin. Cell Dev. Biol., 98, 192-201 .